DL and DIF homodimers bind to TUB and phosphorylated PLL in the TL receptor 'signalling complex'

Organism: Drosophila melanogaster
Source: Reactome R-DME-214842

Spatzle (SPZ) dimer binding leads to Toll (TL) receptor homodimerisation and activation.
Evidence (PubMed): 15229471, 15199954

Part of: Degradation of NF-kappa-B inhibitor, CACT

Steps (the source gives no order):

(1) DL dimer binds to TUB and phosphorylated PLL in TL:WEK:MYD88:TUB:PLL 'signalling complex'
DL dimer:CACT [cytosol] + SPZ dimer:TL dimer:SPZ dimer:PLL:MYD88:TUB:WEK dimer:MYD88:TUB:Phospho PLL [plasma membrane] -> SPZ dimer:TL dimer:SPZ dimer:PLL:MYD88:TUB:WEK dimer:MYD88:TUB:Phospho PLL:DL dimer:CACT [plasma membrane]
In dorsoventral patterning in the embryo, Dorsal (DL) homodimers in complex with the NF-kappaB inhibitor orthologue, Cactus (CACT), bind to the adaptor proteins Tube (TUB) and phosphorylated Pelle (PLL) in the receptor 'signalling complex' at the plasma membrane.
Where:
  DL dimer:CACT = complex of DL dimer, CACT
  DL dimer = complex of 2 DL
  SPZ dimer:TL dimer:SPZ dimer:PLL:MYD88:TUB:WEK dimer:MYD88:TUB:Phospho PLL = complex of PLL, 2 SPZ dimer:TL, WEK dimer, Phospho PLL, 2 MYD88:TUB
  SPZ dimer:TL = complex of SPZ dimer, TL
  SPZ dimer = complex of 2 SPZ
  WEK dimer = complex of 2 WEK
  Phospho PLL: with phosphorylated residue
  MYD88:TUB = complex of MYD88, TUB
  SPZ dimer:TL dimer:SPZ dimer:PLL:MYD88:TUB:WEK dimer:MYD88:TUB:Phospho PLL:DL dimer:CACT = complex of PLL, DL dimer:CACT, 2 SPZ dimer:TL, WEK dimer, Phospho PLL, 2 MYD88:TUB
Evidence (PubMed): 9405646, 9367441
Follows, from another pathway: Activated PLL kinase is autophosphorylated in TL:WEK:MYD88:TUB:PLL 'signalling complex' (in Activated PLL kinase is autophosphorylated in the TL receptor 'signalling complex')
Leads on, in another pathway, to: CACT and DL dimer are phosphorylated in TL:WEK:MYD88:TUB:PLL 'signalling complex' (in DL and DIF homodimers complexed with CACT are all phosphorylated in the TL receptor 'signalling complex')

(2) DL/DIF dimer binds to TUB and phosphorylated PLL in TL:MYD88:TUB:PLL 'signalling complex'
DL/DIF dimer:CACT [cytosol] + SPZ dimer:TL dimer:SPZ dimer:MYD88:TUB:Phospho PLL [plasma membrane] -> SPZ dimer:TL dimer:SPZ dimer:MYD88:TUB:Phospho PLL:DL/DIF dimer:CACT [plasma membrane]
The Dorsal (DL) and Dorsal-related immunity factor (DIF) homodimers in complex with the NF-kappaB inhibitor orthologue, Cactus (CACT), bind to the adaptor proteins Tube (TUB) and phosphorylated Pelle (PLL) in the receptor 'signalling complex' at the plasma membrane.
Where:
  DL/DIF dimer:CACT = complex of DL/DIF dimer, CACT
  DL/DIF dimer = any of DL dimer, DIF dimer
  DIF dimer = complex of 2 DIF
  SPZ dimer:TL dimer:SPZ dimer:MYD88:TUB:Phospho PLL = complex of 2 SPZ dimer:TL, Phospho PLL, MYD88:TUB
  SPZ dimer:TL dimer:SPZ dimer:MYD88:TUB:Phospho PLL:DL/DIF dimer:CACT = complex of DL/DIF dimer:CACT, 2 SPZ dimer:TL, Phospho PLL, MYD88:TUB
Evidence (PubMed): 9405646, 9367441
Follows, from another pathway: Activated PLL kinase is autophosphorylated in TL:MYD88:TUB:PLL 'signalling complex' (in Activated PLL kinase is autophosphorylated in the TL receptor 'signalling complex')
Leads on, in another pathway, to: CACT and DL/DIF dimer are phosphorylated in TL:MYD88:TUB:PLL 'signalling complex' (in DL and DIF homodimers complexed with CACT are all phosphorylated in the TL receptor 'signalling complex')

Genes (9): Dif, Myd88, Tl, cact, dl, pll, spz, tub, wek